Organism: Aspergillus fischeri (strain ATCC 1020 / DSM 3700 / CBS 544.65 / FGSC A1164 / JCM 1740 / NRRL 181 / WB 181) (Neosartorya fischeri)

Member: Very-long-chain 3-oxoacyl-CoA reductase, gene NFIA_086780, UniProt A1DH66, EC 1.1.1.330
  a very-long-chain (3R)-3-hydroxyacyl-CoA + NADP(+) = a very-long-chain 3-oxoacyl-CoA + NADPH + H(+) [RHEA:48680]
  Location: Endoplasmic reticulum membrane; Single-pass membrane protein
  Evidence for the pathway: by similarity

Pathway: fatty acid biosynthesis (lipid metabolism) in Aspergillus fischeri (strain ATCC 1020 / DSM 3700 / CBS 544.65 / FGSC A1164 / JCM 1740 / NRRL 181 / WB 181) (Neosartorya fischeri).
